A biosynthetic gene cluster
Organism: Streptomyces flavogriseus (NCBI taxon 67299)
Biosynthetic class: PKS
Locus: GQ421798.1
Annotation: completeness unknown, quality questionable.

Genes, in cluster order
- xanY1 (ADE22275.1): putative adenosylhomocysteinase. predicted role: biosynthetic, additional; domains 2-Hacid_dh_C
- xanY2 (ADE22276.1): 5,10-methylenetetrahydrofolate reductase
- xanY3 (ADE22277.1): methionine synthase
- xanY4 (ADE22278.1): carbohydrate kinase. predicted role: biosynthetic, additional
- xanY5 (ADE22279.1): S-adenosylmethionine synthetase
- xanO1 (ADE22280.1): putative oxygenase
- xanS1 (ADE22281.1): putative dehydrogenase. predicted role: biosynthetic, additional
- xanJ (ADE22282.1): hypothetical protein
- xanP (ADE22283.1): putative spore coat protein
- xanG (ADE22284.1): putative inactive gylcosyltransferase. predicted role: biosynthetic, additional; domains MGT
- xanA (ADE22285.1): putative asparagine synthase. predicted role: biosynthetic, additional; domains GATase_7, Asn_synthase
- xanR1 (ADE22286.1): putative transcriptional regulator
- xanO2 (ADE22287.1): putative cytochrome P450 hydroxylase. predicted role: biosynthetic, additional; domains p450
- xanK (ADE22288.1): putative 3Fe-S ferredoxin. predicted role: other
- xanU (ADE22289.1): putative antibiotic transporter. predicted role: biosynthetic, additional
- xanO3 (ADE22290.1): FAD-binding monooxygenase. predicted role: other
- xanL (ADE22291.1): putative lactoylglutathione lyase
- xanH (ADE22292.1): flavin-dependent halogenase. predicted role: biosynthetic, additional; domains Trp_halogenase
- xanQ (ADE22293.1): putative peptide transporter
- xanM1 (ADE22294.1): putative O-methyltransferase. predicted role: biosynthetic, additional
- xanZ1 (ADE22295.1): putative F420-dependent reductase. predicted role: biosynthetic, additional
- xanN (ADE22296.1): putative integral membrane ion antiporter. predicted role: transport
- xanW (ADE22297.1): hypothetical protein
- xanR2 (ADE22298.1): putative transcriptional regulator. predicted role: regulatory
- xanM2 (ADE22299.1): putative O-methyltransferase. predicted role: biosynthetic, additional
- xanO4 (ADE22300.1): putative FAD-binding monooxygenase. predicted role: biosynthetic, additional
- xanM3 (ADE22301.1): putative methyltransferase. predicted role: biosynthetic, additional
- xanO5 (ADE22302.1): putative FAD-binding monooxygenase. predicted role: biosynthetic, additional
- xanS2 (ADE22303.1): putative short-chain dehydrogenase/reductase SDR. predicted role: biosynthetic, additional; domain order PKS_KR
- xanZ2 (ADE22304.1): putative oxidoreductase. predicted role: biosynthetic, additional
- xanR3 (ADE22305.1): putative transcriptional regulator
- xanB1 (ADE22306.1): biotin carboxylase. predicted role: biosynthetic, additional; domains Dala_Dala_lig_C, ATP-grasp
- xanB2 (ADE22307.1): biotin carboxyl carrier protein
- xanB3 (ADE22308.1): carboxyl transferase. predicted role: biosynthetic, additional
- xanO6 (ADE22309.1): putative monooxygenase
- xanO7 (ADE22310.1): putative monooxygenase
- xanZ3 (ADE22311.1): putative 3-oxoacyl-ACP reductase. predicted role: biosynthetic, additional; domain order PKS_KR
- xanO8 (ADE22312.1): putative monooxygenase
- xanC1 (ADE22313.1): putative polyketide cyclase. predicted role: biosynthetic, additional; domain order Polyketide_cyc2
- xanE (ADE22314.1): putative polyketide beta-ketoacyl synthase beta. predicted role: biosynthetic; domain order PKS_KS(Iterative-KS)
- xanF (ADE22315.1): putative polyketide beta-ketoacyl synthase alpha. predicted role: biosynthetic; domain order PKS_KS(Iterative-KS)
- xanC2 (ADE22316.1): putative polyketide cyclase
- xanT (ADE22317.1): CurD-like protein
- xanO9 (ADE22318.1): oxidase-like protein
- xanO10 (ADE22319.1): putative monooxygenase
- xanV (ADE22320.1): hypothetical protein
- xanZ4 (ADE22321.1): 3-oxoacyl-ACP reductase. predicted role: biosynthetic, additional; domain order PKS_KR
- xanD (ADE22322.1): acyl carrier protein. predicted role: biosynthetic, additional; domain order ACP
- xanC3 (ADE22323.1): putative polyketide cyclase. predicted role: biosynthetic, additional

References: PMID 22444597, doi:10.1016/s0040-4039(03)01318-2

This cluster makes xantholipin (MIBiG BGC0000279).

Compounds
- xantholipin: C27H18ClNO10, 551.0619 Da; SMILES [H][C@]12C[C@]3([H])C(=O)C4=C(C(=O)NC(C)=C4)C(=O)[C@]3(O)C3=C(O)C4=C(OC5=C(C=CC(Cl)=C5OC)C4=O)C(OCO1)=C23; bioactivity: antibacterial, antifungal, cytotoxic; structure evidence: NMR [doi:10.1016/s0040-4039(03)01318-2]; database ids npatlas:NPA03057